Organism: Bradyrhizobium sp. (strain ORS 278)

Sub-pathway: CoA from (R)-pantothenate
Step 1 of 5: Pantothenate kinase, gene coaA (BRADO0218), UniProt A4YJV7, EC 2.7.1.33
  (R)-pantothenate + ATP = (R)-4'-phosphopantothenate + ADP + H(+) [RHEA:16373]
  Location: Cytoplasm
  Evidence for the pathway: by sequence model
Step 4 of 5: Phosphopantetheine adenylyltransferase, gene coaD (BRADO3997), UniProt A4YV23, EC 2.7.7.3
  (R)-4'-phosphopantetheine + ATP + H(+) = 3'-dephospho-CoA + diphosphate [RHEA:19801]
  Cofactors: Mg(2+)
  Location: Cytoplasm
  Evidence for the pathway: by sequence model

Pathway: coenzyme A biosynthesis (cofactor biosynthesis) in Bradyrhizobium sp. (strain ORS 278).
